MNXR101544: Omega-6 desaturase (18:2(9Z,12Z)/16:1(7Z)) (MGDG)

Reaction: Monogalactosyldiacylglycerol (1-(9Z,12Z)-octadecadienoyl,2-(7Z)-hexadecenoyl, 18:2(9Z,12Z)/16:1(7Z)) (MNXM146292) + a reduced ferredoxin [iron-sulfur] cluster (MNXM169) + 4 NADP(+) (MNXM5) + 2 H2O (WATER) = Monogalactosyldiacylglycerol (1-(9Z)-octadecenoyl,2-(7Z)-hexadecenoyl, 18:1(9Z)/16:1(7Z)) (MNXM147156) + an oxidized ferredoxin [iron-sulfur] cluster (MNXM178) + O2 (MNXM735438) + 4 NADPH (MNXM738702)
Not balanced or not checked.
Compounds:
- Monogalactosyldiacylglycerol (1-(9Z,12Z)-octadecadienoyl,2-(7Z)-hexadecenoyl, 18:2(9Z,12Z)/16:1(7Z)) (MNXM146292; biggM:mgdg1829Z12Z1617Z)
- a reduced ferredoxin [iron-sulfur] cluster (MNXM169; metacycM:Reduced-ferredoxins), Fe2S2*8, charge 1, SMILES [*][*][Fe+2]1([*][*])[S-2][Fe+3]([*][*])([*][*])[S-2]1
- NADP(+) (MNXM5; chebi:58349), C21H25N7O17P3, charge -3, SMILES NC(=O)C1=CC=C[N+]([C@@H]2O[C@H](COP(=O)([O-])OP(=O)([O-])OC[C@H]3O[C@@H](N4C=NC5=C4N=CN=C5N)[C@H](OP(=O)([O-])[O-])[C@@H]3O)[C@@H](O)[C@H]2O)=C1
- H2O (WATER; mnx:WATER), H2O, charge 0, SMILES [H]O[H]
- Monogalactosyldiacylglycerol (1-(9Z)-octadecenoyl,2-(7Z)-hexadecenoyl, 18:1(9Z)/16:1(7Z)) (MNXM147156; biggM:mgdg1819Z1617Z)
- an oxidized ferredoxin [iron-sulfur] cluster (MNXM178; metacycM:Oxidized-ferredoxins), Fe2S2*8, charge 2, SMILES [*][*][Fe+3]1([*][*])[S-2][Fe+3]([*][*])([*][*])[S-2]1
- O2 (MNXM735438; chebi:15379), O2, charge 0, SMILES O=O
- NADPH (MNXM738702; chebi:57783), C21H26N7O17P3, charge -4, SMILES NC(=O)C1=CN([C@@H]2O[C@H](COP(=O)([O-])OP(=O)([O-])OC[C@H]3O[C@@H](N4C=NC5=C4N=CN=C5N)[C@H](OP(=O)([O-])[O-])[C@@H]3O)[C@@H](O)[C@H]2O)C=CC1

The same reaction in each source database:
- BiGG MGDGW6DS1829Z12Z1617Z (Omega-6 desaturase (18:2(9Z,12Z)/16:1(7Z)) (MGDG)): Reduced ferredoxin + 2 H2O H2O + Monogalactosyldiacylglycerol (1-(9Z,12Z)-octadecadienoyl,2-(7Z)-hexadecenoyl, 18:2(9Z,12Z)/16:1(7Z)) + 4 Nicotinamide adenine dinucleotide phosphate = Oxidized ferredoxin + Monogalactosyldiacylglycerol (1-(9Z)-octadecenoyl,2-(7Z)-hexadecenoyl, 18:1(9Z)/16:1(7Z)) + 4 Nicotinamide adenine dinucleotide phosphate - reduced + O2 O2
- ModelSEED rxn34989 (omega-6 desaturase (18:2(9Z,12Z)/16:1(7Z)) (MGDG); R_MGDGW6DS1829Z12Z1617Z): 4 NADPH + O2 + Oxidizedferredoxin + Monogalactosyldiacylglycerol (1-(9Z)-octadecenoyl,2-(7Z)-hexadecenoyl, 18:1(9Z)/16:1(7Z)) = 2 H2O + 4 NADP + Reducedferredoxin + Monogalactosyldiacylglycerol (1-(9Z,12Z)-octadecadienoyl,2-(7Z)-hexadecenoyl, 18:2(9Z,12Z)/16:1(7Z))
